rosmarinic acid biosynthesis II (MetaCyc pathway)

6 reactions in ModelSEED biochemistry, ordered through shared intermediates.

1. O2 + L-Tyrosine + TETRA-H-BIOPTERIN => L-Dopa + 4alpha-hydroxy-5,6,7,8-tetrahydrobiopterin
  tyrosine 3-monooxygenase, rxn27400; EC 1.14.16.2
2. 2-Oxoglutarate + L-Dopa <=> L-Glutamate + 3-(3,4-Dihydroxyphenyl)pyruvate
  3,4-Dihydroxy-L-phenylalanine:2-oxoglutarate aminotransferase, rxn01496; EC 2.6.1.49; dG'0 -1.6 +/- 0.5 kcal/mol (eQuilibrator)
3. NADPH + H+ + 3-(3,4-Dihydroxyphenyl)pyruvate <=> NADP + R(+)-3,4-dihydroxyphenyllactate
  RXN-7632.c, rxn24341; EC 1.1.1.237; dG'0 -6.4 +/- 0.3 kcal/mol (eQuilibrator)
4. Caffeoyl-CoA + R(+)-3,4-dihydroxyphenyllactate <=> CoA + Rosmarinate
  RXN-7633.c, rxn24342; EC 2.3.1.140; dG'0 -1.5 +/- 0.6 kcal/mol (eQuilibrator)
5. O2 + L-Tyrosine + Tetrahydrobiopterin => L-Dopa + 4alpha-hydroxy-5,6,7,8-tetrahydrobiopterin
  unnamed reaction, rxn47244; EC 1.14.16.2
6. R(+)-3,4-dihydroxyphenyllactate + NAD-P-OR-NOP <=> H+ + 3-(3,4-Dihydroxyphenyl)pyruvate + NADH-P-OR-NOP
  unnamed reaction, rxn48483

Classes: Rosmarinate Biosynthesis; Cinnamate Biosynthesis; Phenylpropanoid Derivative Biosynthesis; Secondary Metabolite Biosynthesis

Contained in: superpathway of rosmarinic acid biosynthesis